Organism: Escherichia coli K-12 MG1655
EC: 4.1.1.85
General function: Involved in magnesium ion binding
Specific function: Catalyzes the decarboxylation of 3-keto-L-gulonate-6-P into L-xylulose-5-P. Is involved in the anaerobic L-ascorbate utilization

## Pathways
Ascorbate and aldarate metabolism (ec00053); Metabolic pathways (eco01100); Microbial metabolism in diverse environments (ec01120); Pentose and glucuronate interconversions (ec00040)

## Reactions
3-keto-L-gulonate 6-phosphate + Hydrogen ion + 3-Keto-L-gulonate 6-phosphate => Xylulose 5-phosphate + Carbon dioxide

## Metabolites
3-Dehydro-L-gulonate 6-phosphate; 3-Keto-L-gulonate 6-phosphate; Carbon dioxide; Hydrogen ion; L-Xylulose 5-phosphate; Xylulose 5-phosphate

## Gene Ontology
Function: carbon-carbon lyase activity; carboxy-lyase activity; catalytic activity; lyase activity; orotidine-5'-phosphate decarboxylase activity
Process: 'de novo' pyrimidine base biosynthetic process; cellular aromatic compound metabolic process; cellular metabolic process; metabolic process; nucleobase metabolic process; pyrimidine base biosynthetic process; pyrimidine base metabolic process

## References
PMID 9278503, PMID 7610040, PMID 12374842, PMID 14996803, PMID 16738553, PMID 9274005, PMID 15697207, PMID 14567674, PMID 15157078, PMID 11900527, PMID 15697206, PMID 11741871, PMID 15157077

Protein: 3-keto-L-gulonate-6-phosphate decarboxylase ulaD (ulaD, b4196, UniProt P39304); also called 3-dehydro-L-gulonate-6-phosphate decarboxylase, KGPDC, L-ascorbate utilization protein D